MNXR147966: monoterpenyl-diphosphate pyrophosphohydrolase

Reaction: diphosphate + Monoterpenol = a 5' diphospho-[mRNA] + H2O
Not balanced or not checked.
Compounds:
- diphosphate (MNXM11; chebi:33019), HO7P2, charge -3, SMILES [H]OP(=O)([O-])OP(=O)([O-])[O-]
- Monoterpenol (MNXM19458; keggC:C00863), H4O*, charge 0, SMILES [H]O[*]([H])([H])[H]
- a 5' diphospho-[mRNA] (MNXM726229; metacycM:mRNAs-with-5-diphosphate), C5H7O13P3*2, charge -4, SMILES [*]OP(=O)([O-])O[C@H]1[C@@H](O)[C@H]([*])O[C@@H]1COP(=O)([O-])OP(=O)([O-])[O-]
- H2O (WATER; mnx:WATER), H2O, charge 0, SMILES [H]O[H]
EC numbers: 3.1.7.3 (monoterpenyl-diphosphatase)

The same reaction in each source database:
- KEGG R03016 (monoterpenyl-diphosphate pyrophosphohydrolase): Monoterpenyl diphosphate + H2O <=> Monoterpenol + Diphosphate
- MetaCyc MONOTERPENYL-PYROPHOSPHATASE-RXN: a monoterpenyl diphosphate + H2O => a monoterpenol + diphosphate + H+
